lysophosphatidylglycerol (cpd16228) in ModelSEED biochemistry

Formed in:
- H2O + lysophosphatidylglycerol 1-phosphate <=> Phosphate + lysophosphatidylglycerol (rxn11354)
Consumed in:
- 18.9 Phosphatidylglycerol + 4 Glcbeta1->3acyl2Gro + 42.5 Cardiolipin + 30.3 Diglucosyl-diacylglycerol + 4.3 lysophosphatidylglycerol <=> 100 LIP (rxn11298)